12-alpha-hydroxy-3 oxochol-4-enoate (cpd32012) in ModelSEED biochemistry

formula C24H35O4, charge -1, mass 387.538; SMILES C[C@H](CCC(=O)[O-])[C@H]1CC[C@H]2[C@@H]3CC=C4CC(=O)CC[C@]4(C)[C@H]3C[C@H](O)[C@]12C; InChIKey HWHWJINGJUCVRT-QUPGBHKMSA-M

Synonyms: 3-dehydro-delta4-deoxycholate; 3-dehydro-deoxychol-4-enoate

MetaCyc CPD-20995

Formed in:
- H2O + 3-oxo-delta4-deoxycholyl-CoA => CoA + H+ + 12-alpha-hydroxy-3 oxochol-4-enoate (rxn41976)
- NAD + 12alpha-hydroxy-3-oxo-5beta-cholan-24-oate <=> NADH + H+ + 12-alpha-hydroxy-3 oxochol-4-enoate (rxn43871)
Consumed in:
- NAD + 12-alpha-hydroxy-3 oxochol-4-enoate <=> NADH + H+ + 12alpha-Hydroxy-3-oxochola-4,6-dienoate (rxn41554)